Parathion
Gallus gallus, Comparative Toxicogenomics Database, MeSH D010278

Parathion results in decreased activity of protein:
- ACHE (PMID 10681099)
